# VPS11 mutation
KEGG variant 55823v1, Homo sapiens
Type: Loss of function
Gene: VPS11  vacuolar protein sorting-associated protein 11 homolog isoform 1

## Variations
- mutations; OmimVar: 608549

## Networks
- Autophagy (nt06532)
- Lysosome biogenesis (nt06550)

## Diseases
- Hypomyelinating leukodystrophy (H00679)
- Primary dystonia (H00831)

## References
- Zhang J et al. A Founder Mutation in VPS11 Causes an Autosomal Recessive Leukoencephalopathy Linked to Autophagic Defects. PLoS Genet 12:e1005848 (2016) doi:10.1371/journal.pgen.1005848
- Monfrini E et al. A Novel Homozygous VPS11 Variant May Cause Generalized Dystonia. Ann Neurol 89:834-839 (2021) doi:10.1002/ana.26021
- Zatyka M et al. Autophagy in Rare (NonLysosomal) Neurodegenerative Diseases. J Mol Biol 432:2735-2753 (2020) doi:10.1016/j.jmb.2020.02.012
